Type: complex
Organism: Homo sapiens

Targets:
1. [this complex] up-regulates the activity of BACE1 by phosphorylation at Thr252. PMID 26317805
2. [this complex] up-regulates the activity of DCX by phosphorylation at Ser297. PMID 14741103
3. [this complex] up-regulates the activity of NDEL1 by phosphorylation at Thr219. PMID 12796778
4. [this complex] up-regulates the activity of SUDS3 by phosphorylation at Ser228. PMID 15489224
5. [this complex] up-regulates the activity of TP53 by phosphorylation at Ser315. PMID 12064478
6. [this complex] up-regulates the activity of VRK3 by phosphorylation at Ser108. PMID 27346674
7. [this complex] down-regulates the activity of MAP2K1 by phosphorylation at Thr286. PMID 11684694
8. [this complex] down-regulates MAPT by phosphorylation at Ser235, Ser519, Thr548, Thr522. PMID 21215781, PMID 12226093
9. [this complex] down-regulates the activity of MAPT by phosphorylation at Ser516, Ser713, Ser552, Thr548, Ser721, Thr534, Thr522, Ser519, Thr498, Thr529, Ser531. PMID 12387894
10. [this complex] acts, with unknown effect, on DCX by phosphorylation at Ser28, Ser287, Ser306, Thr326, Ser332, Ser339, Thr336, Thr289. PMID 14741103

Regulator: CDK5/CDK5R1
Identifier: SIGNOR-C144
Members: CDK5, CDK5R1